Relations of Homo sapiens LINC01915 in Comparative Toxicogenomics Database, through Pathway Commons

LINC01915 is affected by aflatoxin B1 [PMID 30157460].